Disease: Fanconi anemia
KEGG disease H00238
Category: Hematologic disease

Fanconi anemia (FA), a recessive syndrome with both autosomal and X-linked inheritance, features diverse clinical symptoms, such as progressive bone marrow failures, chromosomal instability and susceptibility to cancer. To date, 13 FA gene products have been identified, which cooperate in a common DNA damage-activated signaling pathway regulating DNA repair (the FA pathway).

## Genes
* (FANCA) FANCA (FA complementation group A)
* (FANCB) FANCB (FA complementation group B)
* (FANCC) FANCC (FA complementation group C)
* (FANCD1) BRCA2 (BRCA2 DNA repair associated)
* (FANCD2) FANCD2 (FA complementation group D2)
* (FANCE) FANCE (FA complementation group E)
* (FANCF) FANCF (FA complementation group F)
* (FANCG) FANCG (FA complementation group G)
* (FANCI) FANCI (FA complementation group I)
* (FANCJ) BRIP1 (BRCA1 interacting DNA helicase 1)
* (FANCL) FANCL (FA complementation group L)
* (FANCM) FANCM (FA complementation group M)
* (FANCN) PALB2 (partner and localizer of BRCA2)
* (FANCO) RAD51C (RAD51 paralog C)
* (FANCP) SLX4 (SLX4 structure-specific endonuclease subunit)
* (FANCQ) ERCC4 (ERCC excision repair 4, endonuclease catalytic subunit)
* (FANCR) RAD51 (RAD51 recombinase)
* (FANCS) BRCA1 (BRCA1 DNA repair associated)
* (FANCT) UBE2T (ubiquitin conjugating enzyme E2 T)
* (FANCU) XRCC2 (X-ray repair cross complementing 2)
* (FANCV) MAD2L2 (mitotic arrest deficient 2 like 2)
* (FANCW) RFWD3 (ring finger and WD repeat domain 3)
* (FANCX) FAAP100 (FA core complex associated protein 100)

## Pathways
* Fanconi anemia pathway (hsa03460)
* Homologous recombination (hsa03440)
* Nucleotide excision repair (hsa03420)

## Networks
* Nucleotide excision repair (nt06502)
* Double-strand break repair (nt06506)
* Interstrand crosslink repair (nt06508)

## Classification
* Human diseases in ICD-11 classification > 03 Diseases of the blood or blood-forming organs > Anaemias or other erythrocyte disorders > 3A70  Aplastic anaemia
* Pathway-based classification of diseases > Replication, repair and transcription > nt06502  Nucleotide excision repair
* Pathway-based classification of diseases > Replication, repair and transcription > nt06506  Double-strand break repair
* Pathway-based classification of diseases > Replication, repair and transcription > nt06508  Interstrand crosslink repair

## Cross-references
* ICD-11: 3A70.0
* MeSH: D005199
* OMIM: 227650 300514 227645 605724 227646 600901 603467 614082 609053 609054 614083 610832 613390 613951 615272 617244 617883 616435 617247 617243 617784 621258

## References
* Cohn MA and D'Andrea AD. Chromatin recruitment of DNA repair proteins: lessons from the fanconi anemia and double-strand break repair pathways. Mol Cell 32:306-12 (2008) doi:10.1016/j.molcel.2008.10.009
* Rego MA et al. The Fanconi anemia protein interaction network: casting a wide net. Mutat Res 668:27-41 (2009) doi:10.1016/j.mrfmmm.2008.11.018
* Jacquemont C and Taniguchi T. The Fanconi anemia pathway and ubiquitin. BMC Biochem 8 Suppl 1:S10 (2007) PMID:18047734 [FANCA - FANCN]
* Vaz F et al. Mutation of the RAD51C gene in a Fanconi anemia-like disorder. Nat Genet 42:406-9 (2010) PMID:20400963 [FANCO]
* Kim Y et al. Mutations of the SLX4 gene in Fanconi anemia. Nat Genet 43:142-6 (2011) PMID:21240275 [FANCP]
* Bogliolo M et al. Mutations in ERCC4, encoding the DNA-repair endonuclease XPF, cause Fanconi anemia. Am J Hum Genet 92:800-6 (2013) PMID:23623386 [FANCQ]
* Ameziane N et al. A novel Fanconi anaemia subtype associated with a dominant-negative mutation in RAD51. Nat Commun 6:8829 (2015) PMID:26681308 [FANCR]
* Freire BL et al. Homozygous loss of function BRCA1 variant causing a Fanconi-anemia-like phenotype, a clinical report and review of previous patients. Eur J Med Genet 61:130-133 (2018) PMID:29133208 [FANCS]
* Hira A et al. Mutations in the gene encoding the E2 conjugating enzyme UBE2T cause Fanconi anemia. Am J Hum Genet 96:1001-7 (2015) PMID:26046368 [FANCT]
* Shamseldin HE et al. Exome sequencing reveals a novel Fanconi group defined by XRCC2 mutation. J Med Genet 49:184-6 (2012) PMID:22232082 [FANCU]
* Bluteau D et al. Biallelic inactivation of REV7 is associated with Fanconi anemia. J Clin Invest 126:3580-4 (2016) PMID:27500492 [FANCV]
* Knies K et al. Biallelic mutations in the ubiquitin ligase RFWD3 cause Fanconi anemia. J Clin Invest 127:3013-3027 (2017) PMID:28691929 [FANCW]
* Harrison BA et al. Deficiency of the Fanconi anemia core complex protein FAAP100 results in severe Fanconi anemia. J Clin Invest 135:185126 (2025) PMID:40244696 [FANCX]
